Pathway figure: Roles and Regulation of Secretory and Lysosomal Acid Sphingomyelinase
Paper: Roles and Regulation of Secretory and Lysosomal Acid Sphingomyelinase. Russell W. Jenkins, et al. Cell Signal. ;21(6):836-846. PMC3488588, F1
Candidate Mus musculus genes, from OCR of the figure and alias matching: Spt, Des, Sms

Caption: [1]De novo ceramide synthesis. Within the endoplasmic reticulum, serine and palmitoyl-CoA are condensed by serine palmitoyltransferase (SPT) to form in the first step of the de novo sphingolipid synthesis. Subsequently, 3-ketosphinganine is metabolized to dihydrosphingosine. Dihydrosphingosine is acylated by (dihydro)ceramide synthase (CerS) producing dihydroceramide, which is then converted to ceramide by dihydroceramide desaturase (DES). Ceramide is then trafficked to the Golgi apparatus via vesicular transport or via the ceramide transfer protein (CERT) where it is the substrate for the synthesis of more complex sphingolipids, such as sphingomyelin and glycosphingolipids. [2] Sphingomyelinase pathway. The breakdown of sphingomyelin by aSMase within the endo-lysosomal system, at the outer leaflet of the plasma membrane, and in association with lipoproteins. Ceramide generated from the breakdown of SM can be deacylated by acid or neutral ceramidases (aCDase, nCDase) to yield free sphingosine. Sphingosine can be the substrate for either CerS, via the [3] ceramide salvage pathway or sphingosine kinases (SphK) to form ceramide and S1P, respectively. For simplicity, neutral and alkaline sphingomyelinases are not depicted in this diagram.Abbreviations: SPT – serine palmitoyltransferase; CerS – (dihydro)ceramide synthase; DES – dihydroceramide desaturase; CERT – ceramide transfer protein; SMS – sphingomyelin synthase; GCS – glucosylceramide synthase; aSMase – acid sphingomyelinase; S-SMase – secretory sphingomyelinase; L-SMase – lysosomal sphingomyelinase; GCase – glucosylceramidase; aCDase – acid ceramidase; nCDase – neutral ceramidase; SphK – sphingosine kinase.
